Liver
Sarcopenia Map. Organism: Homo sapiens.

Interactions:
1. ethanol => ethanol [liver] (transport; PMID 20522896)
2. ethanol [liver] inhibits IGF1 (PMID 28462693)
3. ethanol [liver] => acetaldehyde [liver] (PMID 29234200)
4. ethanol [liver] inhibits Testosterone (PMID 28557005)
5. IGF1 => IGF1 [liver]
6. IGF1 activates ALB (PMID 16024131)
7. IGF1 [liver] inhibits GLUL [liver] (PMID 17368308)
8. IGF1 [liver] => IGF1 (PMID 28678199)
9. Glutamate [liver] => Glutamine [liver] (catalysed by GLUL [liver]; PMID 17368308)
10. Glutamine [liver] => Glutamate [liver] (catalysed by GLS2 [liver]; PMID 26626635)
11. Glutamine [liver] => NH4+ [liver] (catalysed by GLS2 [liver]; PMID 26626635)
12. Glutamine [liver] inhibits GLUL [liver] (PMID 17368308)
13. Glutamate [liver] => N-acetylglutamate [liver] (PMID 30360490)
14. Glutamate [liver] => alphaKG [liver] (catalysed by GLUD1 [liver]; PMID 30360490)
15. Glutamate [liver] => NH4+ [liver] (catalysed by GLUD1 [liver]; PMID 30360490)
16. N-acetylglutamate [liver] activates GLS2 [liver] (PMID 30360490)
17. N-acetylglutamate [liver] activates urea cycle enzymes (OTC, ARG) [liver] (PMID 30360490)
18. arginine [liver] => urea [liver] (catalysed by urea cycle enzymes (OTC, ARG) [liver])
19. arginine [liver] => ornithine [liver] (catalysed by urea cycle enzymes (OTC, ARG) [liver])
20. urea [liver] => urea
21. ornithine [liver] activates citrulline [liver]
22. citrulline [liver] => arginine [liver]
23. arginine [liver] activates creatine [liver]
24. arginine [liver] => citrulline [liver] (catalysed by NOS [liver]; PMID 21890489)
25. arginine [liver] => NO [liver] (catalysed by NOS [liver]; PMID 21890489)
26. creatine [liver] => creatine (PMID 30604177)
27. NH4+ [liver] => hyperammoniemia (PMID 30360490)
28. NH4+ [liver] activates GLS2 [liver] (PMID 30360490)
29. NH4+ [liver] => carbomyl phosphate [liver] (catalysed by OTC [liver])
30. NH4+ [liver] activates urea cycle enzymes (OTC, ARG) [liver]
31. ALB activates Na2+ (PMID 33156095)
32. acetaldehyde [liver] inhibits OTC [liver] (PMID 29234200)
33. Testosterone => Testosterone [liver]
34. Testosterone [liver] activates GLUL [liver] (PMID 17368308)
35. TGFB1 activates INHBA (PMID 21353885)
36. IL1B activates INHBA (PMID 21353885)
37. BAIBA inhibits lipogenesis [liver] (PMID 27040995)
38. Acetyl-CoA [liver] => Fatty Acids [liver] (catalysed by lipogenesis [liver])
39. Fatty Acids [liver] => Acetyl-CoA [liver] (catalysed by beta-oxidation [liver]; PMID 29357123)
40. Fatty Acids [liver] => TAG [liver] (catalysed by tag-synthesis [liver]; PMID 29357123)
41. Fatty Acids [liver] activates ketogenesis [liver] (PMID 21641554)
42. Fatty Acids [liver] inhibits lipogenesis [liver]
43. Fatty Acids [liver] activates tag-synthesis [liver]
44. Fatty Acids [liver] activates beta-oxidation [liver]
45. Acetyl-CoA [liver] => keton bodies (acetoacetate, beta-Hydroxybutyrat) [liver] (catalysed by ketogenesis [liver]; PMID 21641554)
46. Acetyl-CoA [liver] activates lipogenesis [liver]
47. Acetyl-CoA [liver] activates ketogenesis [liver]
48. Acetyl-CoA [liver] activates tag-synthesis [liver]
49. Acetyl-CoA [liver] inhibits beta-oxidation [liver]
50. Acetyl-CoA [liver] inhibits PDH [liver]
51. keton bodies (acetoacetate, beta-Hydroxybutyrat) [liver] => keton bodies (beta-Hydroxybutyrat, acetoacetate) (PMID 21641554)
52. keton bodies (acetoacetate, beta-Hydroxybutyrat) [liver] inhibits ketogenesis [liver] (PMID 27861911)
53. Pyruvate [liver] => Acetyl-CoA [liver] (catalysed by PDH [liver]; PMID 29234200)
54. TAG [liver] activates VLDL (PMID 20522896)
55. TAG [liver] inhibits tag-synthesis [liver]
56. Lactate [secreted] => Lactate [liver] (transport; PMID 31545302)
57. Lactate [liver] => Pyruvate [liver] (PMID 31545302)
58. Pyruvate [liver] => Glucose [liver] (catalysed by glyconeogenesis [liver]; PMID 31545302)
59. Pyruvate [liver] inhibits glycolysis [liver]
60. Pyruvate [liver] activates glyconeogenesis [liver]
61. Pyruvate [liver] activates PDH [liver]
62. Glucose [liver] => Pyruvate [liver] (catalysed by glycolysis [liver]; PMID 30016852)
63. Glucose [liver] => Glucose [secreted] (transport; catalysed by SLC2A2_export [liver]; PMID 30016852)
64. Glucose [liver] activates MLXIPL [liver] (PMID 29357123)
65. Glucose [liver] inhibits ketogenesis [liver] (PMID 21641554)
66. Glucose [liver] activates glycolysis [liver] (PMID 21641554)
67. Glucose [liver] => Glycogen [liver] (catalysed by glykogen synthesis [liver]; PMID 21641554)
68. Glucose [liver] inhibits glyconeogenesis [liver]
69. Glucose [liver] inhibits glykogenolysis [liver]
70. Glucose [liver] activates glykogen synthesis [liver]
71. Glucose [liver] activates SLC2A2_export [liver]
72. Glucose [secreted] => Glucose [liver] (transport; catalysed by SLC2A2_import [liver]; PMID 30016852)
73. Glucose [secreted] activates SLC2A2_import [liver]
74. Glucose [secreted] inhibits SLC2A2_export [liver]
75. MLXIPL [liver] activates lipogenesis [liver] (PMID 27040995)
76. Glycogen [liver] => Glucose [liver] (catalysed by glykogenolysis [liver]; PMID 31545302)
77. Glycogen [liver] inhibits glykogen synthesis [liver] (PMID 32731496)
78. Glycogen [liver] activates glykogenolysis [liver] (PMID 32731496)
79. Glutamine [secreted] => Glutamine [liver] (transport; PMID 30360490)
80. Fatty Acids => Fatty Acids [liver] (transport; stimulated by C1QTNF15 [liver], PPARG [liver]; PMID 29357123, 33447525, 28678199)
81. Alanin [secreted] => Alanin [liver] (transport; PMID 31545302)
82. Alanin [liver] => Pyruvate [liver] (catalysed by GPT [liver]; PMID 31545302)
83. Alanin [liver] => Glutamate [liver] (catalysed by GPT [liver]; PMID 31545302)
84. acetoacetate [liver] activates beta-Hydroxybutyrat [liver] (PMID 27861911)
85. ketogenic aminoacids (lysine, tyrosin, phenylalanin, tryptophan, isoleucin, leucine) => ketogenic aminoacids (leucine, lysine, phenylalanin, isoleucin, tryptophan, tyrosin) [liver]
86. ketogenic aminoacids (leucine, lysine, phenylalanin, isoleucin, tryptophan, tyrosin) [liver] activates keton bodies (acetoacetate, beta-Hydroxybutyrat) [liver] (PMID 27861911)
87. carnitine [liver] activates IGF1
88. TNF [liver] => TNF [secreted] (transport; stimulated by LEP; PMID 26626635)
89. TNF [secreted] activates INHBA (PMID 21353885)
90. Plasma Proteins [liver] => Plasma Proteins [secreted] (transport; PMID 21641554)
91. Leucin [liver] activates INS (PMID 33487256)
92. INS inhibits FST [liver] (PMID 21641554)
93. INS inhibits HMGCS2 [liver] (PMID 21353885)
94. INS activates lipogenesis [liver] (PMID 27040995)
95. FST [liver] => FST [secreted] (transport; inhibited by cirrhosis [liver]; PMID 21641554)
96. FST [secreted] inhibits INHBA (PMID 21353885)
97. HMGCS2 [liver] activates ketogenesis [liver] (PMID 21353885)
98. Insulin => Insulin [liver]
99. Insulin [liver] activates GLUL [liver] (PMID 17368308)
100. IL12 activates TNF [secreted] (PMID 25214799)
101. IL12 activates IFNG (PMID 25214799)
102. GCG activates FST [liver] (PMID 21641554)
103. glycin [liver] => GAA [liver] (catalysed by GATM [liver])
104. glycin [liver] => ornithine [liver] (catalysed by GATM [liver])
105. glycin [liver] => arginine [liver] (catalysed by GATM [liver])
106. GAA [liver] => creatine [liver] (PMID 10893433)
107. FGF15/19 (fgf15, FGF19) inhibits glyconeogenesis [liver] (PMID 21641554)
108. FGF15/19 (fgf15, FGF19) activates glykogen synthesis [liver] (PMID 21641554)
109. FGF15/19 (fgf15, FGF19) activates protein synthesis [liver] (PMID 21641554)
110. cirrhosis [liver] activates GGT (PMID 30115921)
111. cirrhosis [liver] inhibits ALB (PMID 30115921)
112. cirrhosis [liver] activates GOT2 [liver] (PMID 30115921)
113. cirrhosis [liver] may inhibit urea [liver] (PMID 31289936)
114. cirrhosis [liver] activates manganese [liver] (PMID 24274873)
115. cirrhosis [liver] inhibits Zn2+ (PMID 26626635)
116. cirrhosis [liver] activates CRP [liver] (PMID 24733601)
117. cirrhosis [liver] inhibits RBP [liver] (PMID 31936597)
118. cirrhosis [liver] inhibits BCAAs (valine, isoleucine, leucine) (PMID 26626635)
119. cirrhosis [liver] activates aromatic amino acids (tryptophan, phenylalanine) (PMID 28462693)
120. cirrhosis [liver] activates hyperammoniemia (PMID 28462693)
121. cirrhosis [liver] inhibits IGF1 (PMID 28462693)
122. cirrhosis [liver] may inhibit Testosterone (PMID 28462693)
123. cirrhosis [liver] may inhibit Vitamin D (PMID 28462693)
124. cirrhosis [liver] activates portal hypertension (PMID 29234200)
125. cirrhosis [liver] may inhibit GH (PMID 32731496)
126. cirrhosis [liver] activates LEP (PMID 32731496)
127. cirrhosis [liver] activates glyconeogenesis [liver] (PMID 32731496)
128. cirrhosis [liver] inhibits glykogenolysis [liver] (PMID 32731496)
129. cirrhosis [liver] activates cholestasis [liver] (PMID 32731496)
130. cirrhosis [liver] activates sibo [intestinallumen] (PMID 32731496)
131. cirrhosis [liver] activates nfkb pathway [liver] (PMID 21641554)
132. cirrhosis [liver] inhibits FST [secreted] (PMID 27399349)
133. cirrhosis [liver] activates ketogenesis [liver] (PMID 21641554)
134. cirrhosis [liver] inhibits protein synthesis [liver] (PMID 21641554)
135. cirrhosis [liver] activates GLUL [liver]
136. cirrhosis [liver] activates ARG (PMID 19030957)
137. cirrhosis [liver] inhibits vitamin A (PMID 30600288)
138. cirrhosis [liver] inhibits Na2+ (PMID 33156095)
139. cirrhosis [liver] inhibits CYP19A1 (PMID 28557005)
140. cirrhosis [liver] inhibits PDH [liver] (PMID 9530159)
141. cirrhosis [liver] inhibits Glycogen [liver] (PMID 32731496)
142. cirrhosis [liver] activates LGALS3 (PMID 28661458)
143. cirrhosis [liver] activates ADIPOQ (PMID 28661458)
144. cirrhosis [liver] activates RETN
145. cirrhosis [liver] activates beta-oxidation [liver] (PMID 29357123)
146. Zn2+ activates urea cycle enzymes (OTC, ARG) [liver] (PMID 26626635)
147. CRP [liver] => CRP (PMID 28131521)
148. GH inhibits lipogenesis [liver] (PMID 28678199)
149. GH activates IGF1 [liver] (PMID 28678199)
150. CCL2 [liver] => CCL2 [secreted] (transport; stimulated by LEP; PMID 26626635)
151. cholestasis [liver] inhibits bile salt [intestinallumen] (PMID 29234200)
152. cholestasis [liver] activates bile acid [intestinallumen] (PMID 32731496)
153. nfkb pathway [liver] activates PIMs (IL6, TNF, IL1B, IL18, IL17, IL33, IFNG, TGFB1, INFG) (PMID 28947857)
154. nfkb pathway [liver] activates INHBA (PMID 21353885)
155. PIMs (IL6, TNF, IL1B, IL18, IL17, IL33, IFNG, TGFB1, INFG) activates CRP [liver] (PMID 27040995)
156. ARG inhibits arginine (PMID 19030957)
157. Chylomicron => Fatty Acids [liver] (PMID 29357123)
158. FGF21 [liver] => FGF21 [secreted] (transport; PMID 27040995)
159. FGF21 [secreted] activates ketogenesis [liver] (PMID 21353885)
160. glycin [liver] activates creatine [liver] (PMID 30604177)
161. methionine => methionine [liver]
162. methionine [liver] activates creatine [liver] (PMID 30604177)
163. carbomyl phosphate:ornithine [cytosol] activates citrulline [liver]

Genes: TNF, TGFB1, RETN, IL6, IL1B, FGF21, LEP, INS, IGF1, FST, CRP, ADIPOQ, OTC, PPARG, IL18, IL17A, IL33, IFNG, PDP1, MLXIPL, LGALS3, INHBA, HMGCS2, GPT, GOT2, GLUL, GLUD1, GLS2, GCG, GATM, FGF19, CYP19A1, CCL2, ALB

Small molecules and drugs: beta-Hydroxybutyrat, acetoacetate, ethanol, arginine, Zn2+, Vitamin D, Testosterone, BAIBA, Lactate, Glutamine, Glucose, Fatty Acids, Alanin, valine, isoleucine, leucine, vitamin A, urea, ornithine, manganese, lysine, tyrosin, phenylalanin, tryptophan, isoleucin, creatine, citrulline, carnitine, carbomyl phosphate, bile salt, bile acid, acetaldehyde, alphaKG, TAG, Pyruvate, Na2+, NO, NH4+, N-acetylglutamate, Leucin, Insulin, Glycogen, Glutamate, GAA, Acetyl-CoA, phenylalanine, glycin, methionine

Outcomes and processes: portal hypertension, lipogenesis, ketogenesis, hyperammoniemia, cholestasis, sibo, protein synthesis, nfkb pathway, glykogenolysis, glykogen synthesis, glyconeogenesis, glycolysis, cirrhosis, beta-oxidation, tag-synthesis